Reaction: beta-D-Glucose + (Phosphate)n <-> beta-D-Glucose 6-phosphate + (Phosphate)n (SABIO-RK)
Pathways: Biosynthesis of secondary metabolites; Glycolysis/Gluconeogenesis; Metabolic pathways; Microbial metabolism in diverse environments
KEGG Reaction: R02187